A lipid-related gene of Mus musculus (LIPID MAPS Proteome Database).

Function: Receptor for inositol 1,4,5-trisphosphate, a second messenger that mediates the release of intracellular calcium. {ECO:0000269 PubMed:20813840, ECO:0000269 PubMed:21030605}.
Ptm: Phosphorylated on tyrosine residues (By similarity). Phosphorylated by AKT1 on serine and/or threonine residues. {ECO:0000250, ECO:0000269 PubMed:17242355, ECO:0000269 PubMed:21030605}.
Similarity: Belongs to the InsP3 receptor family. {ECO:0000305}.
Similarity: Contains 5 MIR domains. {ECO:0000255 PROSITE- ProRule:PRU00131}.
Subcellular Location: Endoplasmic reticulum membrane {ECO:0000269 PubMed:15632133, ECO:0000269 PubMed:21030605}; Multi- pass membrane protein {ECO:0000269 PubMed:15632133, ECO:0000269 PubMed:21030605}.
Subunit: Homotetramer. Interacts with TRPC1, TRPC3, TRPC4 and CABP1 (By similarity). Interacts with SIGMAR1, AKT1 and PML. Interacts with TMBIM4/LFG4. Interacts with CEMIP (By similarity). Interacts with LRMP (via coiled-coil domain). Interacts with TESPA1. {ECO:0000250, ECO:0000269 PubMed:11149946, ECO:0000269 PubMed:20071408, ECO:0000269 PubMed:21030605, ECO:0000269 PubMed:23650607}.
KEGG pathways: cGMP-PKG signaling pathway; Inflammatory mediator regulation of TRP channels; Oxytocin signaling pathway; Platelet activation
GO function: inositol 1,4,5 trisphosphate binding (IEA); inositol 1,4,5-trisphosphate-sensitive calcium-release channel activity (IDA); intracellular ligand-gated calcium channel activity (IDA); phosphatidylinositol binding (IDA)
GO process: calcium ion transport (IDA); calcium ion transport into cytosol (IDA); inositol phosphate-mediated signaling (IDA); long-term synaptic potentiation (IMP); memory (IMP); response to calcium ion (IEA); sensory perception of bitter taste (IMP); sensory perception of sweet taste (IMP); sensory perception of umami taste (IMP)
GO component: cytoplasm (IDA); endoplasmic reticulum membrane (IDA); integral component of plasma membrane (IEA); nucleolus (IDA); nucleoplasm (IDA); nucleus (IDA); receptor complex (ISO)
Domains: Inositol 1,4,5-trisphosphate-binding protein receptor; Inositol 1,4,5-trisphosphate/ryanodine receptor; Ion transport domain; MIR_motif; RIH (RyR and IP3R Homology) domain; RyR/IP3R Homology associated domain; Ryanodine receptor-related

This is Itpr3, inositol 1,4,5-triphosphate receptor 3 (Mus musculus).